ModelSEED biochemistry: compounds

O-methyl gibberellin A1 (cpd40351): formula C20H26O6, charge 0; SMILES C=C1C[C@]23C[C@@]1(O)CC[C@H]2[C@@]12CC[C@H](O)[C@@](C)(C(=O)O1)[C@H]2[C@@H]3C(=O)OC; InChIKey OHIXAJDQAXXFTE-QDEMZEMRSA-N; synonyms GA1 methyl ester; MeGA1; methyl (1S,2S,4aR,4bR,7S,9aS,10S,10aR)-2,7-dihydroxy-1-methyl-8-methylene-13-oxododecahydro-4a,1-(epoxymethano)-7,9a-methanobenzo[a]azulene-10-carboxylate; methyl 2beta,7alpha-dihydroxy-1beta-methyl-8-methylidene-13-oxo-4a,1alpha-epoxymethano-4aalpha,4bbeta-gibbane-10beta-carboxylate; ChEBI 73250; reaction: S-Adenosyl-L-methionine + gibberellin A1 <=> S-Adenosyl-homocysteine + O-methyl gibberellin A1 (rxn50468)
O-methyl gibberellin A4 (cpd40352): formula C20H26O5, charge 0; SMILES C=C1C[C@]23C[C@H]1CC[C@H]2[C@@]12CC[C@H](O)[C@@](C)(C(=O)O1)[C@H]2[C@@H]3C(=O)OC; InChIKey XBDTWBSMNXMGIJ-ZTVWUKKDSA-N; synonyms GA4 methyl ester; methyl (1S,2S,4aR,4bR,7R,9aR,10S,10aR)-2-hydroxy-1-methyl-8-methylene-13-oxododecahydro-4a,1-(epoxymethano)-7,9a-methanobenzo[a]azulene-10-carboxylate; methyl 2beta-hydroxy-1beta-methyl-8-methylidene-13-oxo-4a,1alpha-epoxymethano-4aalpha,4bbeta-gibbane-10beta-carboxylate; ChEBI 73252; reaction: S-Adenosyl-L-methionine + GA41 <=> S-Adenosyl-homocysteine + O-methyl gibberellin A4 (rxn50467)
O-methyl gibberellin A3 (cpd40353): formula C20H24O6, charge 0; SMILES C=C1C[C@]23C[C@@]1(O)CC[C@H]2[C@@]12C=C[C@H](O)[C@@](C)(C(=O)O1)[C@H]2[C@@H]3C(=O)OC; InChIKey DCYKYFYDBJFJHO-QDEMZEMRSA-N; synonyms GA3 methyl ester; methyl (1S,2S,4aR,4bR,7S,9aS,10S,10aR)-2,7-dihydroxy-1-methyl-8-methylene-13-oxo-1,2,4b,5,6,7,8,9,10,10a-decahydro-4a,1-(epoxymethano)-7,9a-methanobenzo[a]azulene-10-carboxylate; methyl 2beta,7alpha-dihydroxy-1beta-methyl-8-methylidene-13-oxo-4a,1alpha-epoxymethano-4aalpha,4bbeta-gibb-3-ene-10beta-carboxylate; ChEBI 73253; reaction: S-Adenosyl-L-methionine + gibberellin A3 <=> S-Adenosyl-homocysteine + O-methyl gibberellin A3 (rxn50469)
gibberellin A20 methyl ester (cpd40355): formula C20H26O5, charge 0; SMILES C=C1C[C@]23C[C@@]1(O)CC[C@H]2[C@@]12CCC[C@@](C)(C(=O)O1)[C@H]2[C@@H]3C(=O)OC; InChIKey SXJSUTBDMIRVGQ-HOWNIQBVSA-N; synonyms O-methyl gibberellin A20; methyl (1R,4aR,4bR,7S,9aS,10S,10aR)-7-hydroxy-1-methyl-8-methylene-13-oxododecahydro-4a,1-(epoxymethano)-7,9a-methanobenzo[a]azulene-10-carboxylate; methyl 7alpha-hydroxy-1beta-methyl-8-methylidene-13-oxo-4a,1alpha-epoxymethano-4aalpha,4bbeta-gibbane-10beta-carboxylate; ChEBI 73257; reaction: S-Adenosyl-L-methionine + gibberellin A20 <=> S-Adenosyl-homocysteine + gibberellin A20 methyl ester (rxn50471)
gibberellin A34 (cpd40356): formula C19H23O6, charge -1; SMILES C=C1C[C@]23C[C@H]1CC[C@H]2[C@@]12C[C@H](O)[C@H](O)[C@@](C)(C(=O)O1)[C@H]2[C@@H]3C(=O)[O-]; InChIKey IGZIQAJJXGRAJF-TXZPEUJSSA-M; synonyms (1S,2R,3S,4aR,4bR,7R,9aR,10S,10aR)-2,3-dihydroxy-1-methyl-8-methylene-13-oxododecahydro-4a,1-(epoxymethano)-7,9a-methanobenzo[a]azulene-10-carboxylate; 2beta,3beta-dihydroxy-1beta-methyl-8-methylidene-13-oxo-4a,1alpha-epoxymethano-4aalpha,4bbeta-gibbane-10beta-carboxylate; GA34(1-); ChEBI 73258; reaction: S-Adenosyl-L-methionine + gibberellin A34 <=> S-Adenosyl-homocysteine + O-methyl gibberellin A34 (rxn50472)
O-methyl gibberellin A34 (cpd40357): formula C20H26O6, charge 0; SMILES C=C1C[C@]23C[C@H]1CC[C@H]2[C@@]12C[C@H](O)[C@H](O)[C@@](C)(C(=O)O1)[C@H]2[C@@H]3C(=O)OC; InChIKey KWOJOQRTFRJBKX-KXHHBJJGSA-N; synonyms methyl (1S,2R,3S,4aR,4bR,7R,9aR,10S,10aR)-2,3-dihydroxy-1-methyl-8-methylene-13-oxododecahydro-4a,1-(epoxymethano)-7,9a-methanobenzo[a]azulene-10-carboxylate; methyl 2beta,3beta-dihydroxy-1beta-methyl-8-methylidene-13-oxo-4a,1alpha-epoxymethano-4aalpha,4bbeta-gibbane-10beta-carboxylate; ChEBI 73260; reaction: S-Adenosyl-L-methionine + gibberellin A34 <=> S-Adenosyl-homocysteine + O-methyl gibberellin A34 (rxn50472)
1-O-(alk-1-enyl)-sn-glycerol (cpd40358): formula C5H9O3R, charge 0; SMILES *C=COC[C@@H](O)CO; ChEBI 73322; reaction: H2O + 1-O-(alk-1-enyl)-sn-glycero-3-phosphate <=> Phosphate + 1-O-(alk-1-enyl)-sn-glycerol (rxn51087)
1-O-(alk-1-enyl)-sn-glycero-3-phosphate (cpd40359): formula C5H8O6PR, charge -2; SMILES *C=COC[C@@H](O)COP(=O)([O-])[O-]; ChEBI 73325; reaction: H2O + 1-O-(alk-1-enyl)-sn-glycero-3-phosphate <=> Phosphate + 1-O-(alk-1-enyl)-sn-glycerol (rxn51087)
1-(beta-D-galactosyl)-N-dodecanoylsphing-4-enine (cpd40362): formula C36H69NO8, charge 0; SMILES CCCCCCCCCCCCC/C=C/[C@@H](O)[C@H](CO[C@@H]1O[C@H](CO)[C@H](O)[C@H](O)[C@H]1O)NC(=O)CCCCCCCCCCC; InChIKey IYCYEZLMOLRFAN-XSXRAWBPSA-N; synonyms 1-O-beta-D-galactopyranosyl-N-(dodecanoyl)sphingosine; C12 beta-GalCer; C12-beta-galactosyl ceramide; N-[(2S,3S,4E)-1-(beta-D-galactopyranosyloxy)-3-hydroxyoctadec-4-en-2-yl]dodecanamide; beta-GalCer (C12); beta-GalCer (C12:0); ChEBI 73432; reaction: Cholesterol + 1-(beta-D-galactosyl)-N-dodecanoylsphing-4-enine <=> cholesteryl 3-beta-D-galactoside + N-dodecanoylsphing-4-enine (rxn56888)
N(1)-methylguanosine residue (cpd40366): formula C11H13N5O7PR2, charge -1; SMILES *O[C@H]1[C@@H](O)[C@H](n2cnc3c(=O)n(C)c(N)nc32)O[C@@H]1COP(*)(=O)[O-]; synonyms m(1)G; ChEBI 73542
7-[(3S)-3-amino-3-carboxypropyl]wyosine 5'-phosphate residue (cpd40367): formula C18H22N6O9PR2, charge -1; SMILES *O[C@H]1[C@@H](O)[C@H](n2cnc3c(=O)n4c(CC[C@H]([NH3+])C(=O)[O-])c(C)nc4n(C)c32)O[C@@H]1COP(*)(=O)[O-]; ChEBI 73543
wybutosine residue (cpd40368): formula C21H26N6O11PR2, charge -1; SMILES *O[C@H]1[C@@H](O)[C@H](n2cnc3c(=O)n4c(CC[C@H](NC(=O)OC)C(=O)OC)c(C)nc4n(C)c32)O[C@@H]1COP(*)(=O)[O-]; ChEBI 73544
4-demethyl-7-[(3S)-3-amino-3-carboxypropyl]wyosine 5'-phosphate residue (cpd40369): formula C17H20N6O9PR2, charge -1; SMILES *O[C@H]1[C@@H](O)[C@H](n2cnc3c(=O)n4c(CC[C@H]([NH3+])C(=O)[O-])c(C)[nH]c4nc32)O[C@@H]1COP(*)(=O)[O-]; synonyms yW-89; ChEBI 73550
7-(2-hydroxy-3-amino-3-carboxypropyl)wyosine residue (cpd40370): formula C18H22N6O10PR2, charge -1; SMILES *O[C@H]1[C@@H](O)[C@H](n2cnc3c(=O)n4c(CC(O)[C@H]([NH3+])C(=O)[O-])c(C)nc4n(C)c32)O[C@@H]1COP(*)(=O)[O-]; synonyms OHyW-72; ChEBI 73603
1-nitrocyclohexene (cpd40371): formula C6H9NO2, charge 0; SMILES O=[N+]([O-])C1=CCCCC1; InChIKey DJBRXNRKYAWTBL-UHFFFAOYSA-N; synonyms 1-Nitrocyclohex-1-ene; ChEBI 73802; reaction: NADP + cyclohexane, nitro- <=> NADPH + H+ + 1-nitrocyclohexene (rxn50540)
1alpha,25-dihydroxy-2beta-(3-hydroxypropoxy)-cholecalciferol (cpd40374): formula C30H50O5, charge 0; SMILES C=C1/C(=C\C=C2/CCC[C@]3(C)[C@@H]([C@H](C)CCCC(C)(C)O)CC[C@@H]23)C[C@@H](O)[C@@H](OCCCO)[C@@H]1O; InChIKey FZEXGDDBXLBRTD-AYIMTCTASA-N; synonyms (1R,2R,3R,5Z,7E)-2-(3-hydroxypropoxy)-9,10-secocholesta-5,7,10-triene-1,3,25-triol; (5Z,7E)-(1R,2R,3R)-2-(3-hydroxypropoxy)-9,10-seco-5,7,10(19)-cholestatriene-1,3,25-triol; 1alpha,25-dihydroxy-2beta-(3-hydroxypropoxy)cholecalciferol; Eldecalcitol; ChEBI 73927; reaction: O2 + 2 H+ + 1alpha,25-dihydroxy-2beta-(3-hydroxypropoxy)-cholecalciferol + 2 Fe(II)-[cytochrome b5] <=> H2O + 1alpha,25-dihydroxy-2beta-(1,3-dihydroxypropoxy)-cholecalciferol + 2 Fe(III)-[cytochrome b5] (rxn55338)
1-O-octadecyl-sn-glycerol (cpd40377): formula C21H44O3, charge 0; SMILES CCCCCCCCCCCCCCCCCCOC[C@@H](O)CO; InChIKey OGBUMNBNEWYMNJ-NRFANRHFSA-N; synonyms (2S)-3-(octadecyloxy)propane-1,2-diol; (S)-1-O-octadecylglycerol; (S)-3-(octadecyloxy)-1,2-propanediol; (S)-batyl alcohol; (S)-octadecylglycerol; LysoMG(18:0e); LysoMG(O-18:0); MAG(O-18:0/0:0/0:0); ChEBI 74001; reaction: H2O + 1-O-octadecyl-sn-glycero-3-phosphocholine => H+ + Phosphocholine + 1-O-octadecyl-sn-glycerol (rxn51088)
2-hydroxydocosanoyl-CoA (cpd40383): formula C43H74N7O18P3S, charge -4; SMILES CCCCCCCCCCCCCCCCCCCCC(O)C(=O)SCCNC(=O)CCNC(=O)[C@H](O)C(C)(C)COP(=O)([O-])OP(=O)([O-])OC[C@H]1O[C@@H](n2cnc3c(N)ncnc32)[C@H](O)[C@@H]1OP(=O)([O-])[O-]; InChIKey TXHBQUJRFDOFJT-FBLBILBLSA-J; synonyms 2-OH-C22:0-CoA(4-); 2-OH-behenoyl-CoA(4-); 2-OH-docosanoyl-CoA(4-); 2-hydroxybehenoyl-coenzyme A; 2-hydroxydocosanoyl-CoA(4-); 2-hydroxydocosanoyl-coenzyme A(4-); 3'-phosphonatoadenosine 5'-{3-[(3R)-3-hydroxy-4-{[3-({2-[(2-hydroxydocosanoyl)sulfanyl]ethyl}amino)-3-oxopropyl]amino}-2,2-dimethyl-4-oxobutyl] diphosphate}; ChEBI 74117; reaction: Sphinganine + 2-hydroxydocosanoyl-CoA <=> CoA + H+ + N-(2-hydroxydocosanoyl)-sphinganine (rxn50527)
2-hydroxytetracosanoyl-CoA (cpd40384): formula C45H78N7O18P3S, charge -4; SMILES CCCCCCCCCCCCCCCCCCCCCCC(O)C(=O)SCCNC(=O)CCNC(=O)[C@H](O)C(C)(C)COP(=O)([O-])OP(=O)([O-])OC[C@H]1O[C@@H](n2cnc3c(N)ncnc32)[C@H](O)[C@@H]1OP(=O)([O-])[O-]; InChIKey RFMGUQJXIXHESC-YPMIVOHTSA-J; synonyms 2-OH-C24:0-CoA(4-); 2-OH-lignoceroyl-CoA(4-); 2-OH-tetracosanoyl-CoA(4-); 2-hydroxy-C24:0-CoA(4-); 2-hydroxylignoceroyl-CoA(4-); 2-hydroxylignoceroyl-coenzyme A(4-); 2-hydroxytetracosanoyl-coenzyme A(4-); 3'-phosphonatoadenosine 5'-{3-[(3R)-3-hydroxy-4-{[3-({2-[(2-hydroxytetracosanoyl)sulfanyl]ethyl}amino)-3-oxopropyl]amino}-2,2-dimethyl-4-oxobutyl] diphosphate}; ChEBI 74118; reaction: Sphinganine + 2-hydroxytetracosanoyl-CoA <=> CoA + H+ + N-(2-hydroxytetracosanoyl)-sphinganine (rxn50528)
N-(15Z-tetracosenoyl)-sphinganine (cpd40385): formula C42H83NO3, charge 0; SMILES CCCCCCCC/C=C\CCCCCCCCCCCCCC(=O)N[C@@H](CO)[C@H](O)CCCCCCCCCCCCCCC; InChIKey YUULKFVZRXQHPM-ATHUGRIKSA-N; synonyms (15Z)-N-[(2S,3R)-1,3-dihydroxyoctadecan-2-yl]tetracos-15-enamide; C24:1DH Cer; Cer(d18:0/24:1(15Z)); N-(15Z-tetracosenoyl)-dihydroceramide; N-(tetracos-15cis-enoyl)sphinganine; N-15Z-C24:1 sphinganine; N-[(15Z)-tetracosenoyl]dihydrosphingosine; N-nervonoyldihydrosphingosine; ChEBI 74130; reaction: Sphinganine + Nervonoyl-CoA <=> CoA + H+ + N-(15Z-tetracosenoyl)-sphinganine (rxn50532)
N-[(17Z)-hexacosenoyl]dihydrosphingosine (cpd40386): formula C44H87NO3, charge 0; SMILES CCCCCCCC/C=C\CCCCCCCCCCCCCCCC(=O)N[C@@H](CO)[C@H](O)CCCCCCCCCCCCCCC; InChIKey CTSPXOBSUIWAAB-SNMLQRCYSA-N; synonyms (17Z)-N-[(2S,3R)-1,3-dihydroxyoctadecan-2-yl]hexacos-17-enamide; C26:1DH Cer; Cer(d18:0/26:1(17Z)); N-(17Z-hexacosenoyl)-dihydroceramide; N-C26:1-17Z-sphinganine; N-[(17Z)-tetracosenoyl]dihydrosphingosine; N-hexacos-17cis-enoylsphinganine; N-ximenoyldihydrosphingosine; ChEBI 74132; reaction: Sphinganine + (17Z)-hexacosenoyl-CoA <=> CoA + H+ + N-[(17Z)-hexacosenoyl]dihydrosphingosine (rxn50533)
(17Z)-hexacosenoyl-CoA (cpd40387): formula C47H80N7O17P3S, charge -4; SMILES CCCCCCCC/C=C\CCCCCCCCCCCCCCCC(=O)SCCNC(=O)CCNC(=O)[C@H](O)C(C)(C)COP(=O)([O-])OP(=O)([O-])OC[C@H]1O[C@@H](n2cnc3c(N)ncnc32)[C@H](O)[C@@H]1OP(=O)([O-])[O-]; InChIKey JVXVVYLDZADSQX-UNLUTKPOSA-J; synonyms (17Z)-hexacos-15-enoyl-CoA; (Z)-hexacos-17-enoyl-coenzyme A(4-); 17Z-C26:1-CoA(4-); 17cis-hexacosenoyl-CoA(4-); 5'-phosphonatoadenosine 5'-{3-[(3R)-4-({3-[(2-{[(17Z)-hexacos-15-enoyl]sulfanyl}ethyl)amino]-3-oxopropyl}amino)-3-hydroxy-2,2-dimethyl-4-oxobutyl] diphosphate}; ximenoyl-CoA(4-); ximenoyl-coenzyme A(4-); MetaCyc CPD-22046; ChEBI 74134; reaction: Sphinganine + (17Z)-hexacosenoyl-CoA <=> CoA + H+ + N-[(17Z)-hexacosenoyl]dihydrosphingosine (rxn50533)
(E)-1,3-pentadiene (cpd40389): formula C5H8, charge 0; SMILES C=C/C=C/C; InChIKey PMJHHCWVYXUKFD-SNAWJCMRSA-N; synonyms (3E)-penta-1,3-diene; (E)-CH2=CHCH=CHCH3; piperylene; trans-1,3-pentadiene; trans-1-Methylbutadiene; trans-Penta-1,3-diene; trans-piperylene; ChEBI 74165; reaction: H+ + sorbate => CO2 + (E)-1,3-pentadiene (rxn50632)
N-tetracosanoyl-heptadecasphing-4-enine (cpd40391): formula C41H81NO3, charge 0; SMILES CCCCCCCCCCCC/C=C/[C@@H](O)[C@H](CO)NC(=O)CCCCCCCCCCCCCCCCCCCCCCC; InChIKey OWQPALVMZWREMV-PUYNVXOJSA-N; synonyms Cer(d17:1/24:0); N-[(2S,3R,4E)-1,3-dihydroxyheptadec-4-en-2-yl]tetracosanamide; N-tetracosanoyl-C17-sphing-4-enine; N-tetracosanoylheptadecasphing-4-enine; N-tetracosanoylheptadecasphingosine; ChEBI 74167; reaction: Lignoceroyl-CoA + heptadecasphing-4-enine <=> CoA + H+ + N-tetracosanoyl-heptadecasphing-4-enine (rxn50541)